Pathway figure: DIET CONTROLS NORMAL AND TUMOROUS GERMLINE STEM CELLS VIA INSULIN-DEPENDENT AND -INDEPENDENT MECHANISMS
Paper: DIET CONTROLS NORMAL AND TUMOROUS GERMLINE STEM CELLS VIA INSULIN-DEPENDENT AND -INDEPENDENT MECHANISMS IN DROSOPHILA. Hwei-Jan Hsu, et al. Dev Biol. ;313(2):700-712. PMC2254938, F1
Candidate Drosophila melanogaster genes, from OCR of the figure and alias matching: egg, cyst, CAP, Gsc, ras, S6k

Caption: (A) Each Drosophila ovariole contains a string of egg chambers formed in the germarium as 16-cell germline cysts are enveloped by follicle cells. One germline cell becomes the oocyte, while the others become nurse cells. Each egg chamber goes through fourteen developmental stages to form a mature oocyte, with vitellogenesis beginning at stage 8. (B) In the germarium, GSCs occupy a niche composed of somatic cap cells, terminal filament cells, and escort stem cells (not shown). Cystoblasts are GSC daughters that give rise to germline cysts. After the cysts are surrounded by somatic follicle cells, they leave the germarium as newly formed egg chambers. (C) Each cystoblast or cyst within the germarium corresponds to a single GSC division. Thus, the number of germline products from a given GSC serves as a direct measure of their division rate. (D) The insulin pathway, which is required for the ovarian response to diet, has known roles in cell growth and proliferation in Drosophila.
